# Hypoalphalipoproteinemia, Familial
Organism: Homo sapiens
Source: DisGeNet, disease

Members (2):
1. ABCA1, APOA1